MNXR179911: R_Hemicellulose_synthesis_c

Reaction: 3253 alpha-D-glucose + 166 D-glucuronate + 166 beta-D-galacturonate + 144 D-galactose + 300 D-mannose + 1248 D-xylose + 548 D-arabinose = 1000 hemicellulose
Not balanced or not checked.
Compounds:
- alpha-D-glucose (MNXM1105027; chebi:17925), C6H12O6, charge 0, SMILES OC[C@H]1O[C@H](O)[C@H](O)[C@@H](O)[C@@H]1O
- D-glucuronate (MNXM1105765; chebi:58720), C6H9O7, charge -1, SMILES O=C([O-])[C@H]1OC(O)[C@H](O)[C@@H](O)[C@@H]1O
- beta-D-galacturonate (MNXM1106181; chebi:85312), C6H9O7, charge -1, SMILES O=C([O-])[C@H]1O[C@@H](O)[C@H](O)[C@@H](O)[C@H]1O
- D-galactose (MNXM1108176; chebi:4139), C6H12O6, charge 0, SMILES OC[C@H]1OC(O)[C@H](O)[C@@H](O)[C@H]1O
- D-mannose (MNXM1364107; chebi:4208), C6H12O6, charge 0, SMILES OC[C@H]1OC(O)[C@@H](O)[C@@H](O)[C@@H]1O
- D-xylose (MNXM169454; chebi:53455), C5H10O5, charge 0, SMILES OC1OC[C@@H](O)[C@H](O)[C@H]1O
- D-arabinose (MNXM544; chebi:46994), C5H10O5, charge 0, SMILES OC1OC[C@@H](O)[C@@H](O)[C@@H]1O
- hemicellulose (MNXM56034; chebi:61266)

The same reaction in each source database:
- ModelSEED rxn31594 (R_Hemicellulose_synthesis_c): 0.144 Galactose + 0.3 D-Mannose + 1.248 Xylose + 0.166 Glucuronate + 0.548 D-Arabinose + 0.166 D-Galacturonate + 3.253 alpha-D-Glucose = Hemicellulose
